Organism: Escherichia coli K-12 MG1655
EC: 5.3.3.18
General function: Involved in catalytic activity
Specific function: Could possibly oxidize fatty acids using specific components

Reactions
2-(1,2-Epoxy-1,2-dihydrophenyl)acetyl-CoA <=> 2-Oxepin-2(3H)-ylideneacetyl-CoA
(3S)-3-Hydroxyacyl-CoA <=> trans-2,3-Dehydroacyl-CoA + trans-3-Enoyl-CoA + Water
2,3-didehydroadipyl-CoA + Water => 3-Hydroxyadipyl-CoA

Metabolites
2-(1,2-Epoxy-1,2-dihydrophenyl)acetyl-CoA; 2-Oxepin-2(3H)-ylideneacetyl-CoA; 3-Hydroxyadipyl-CoA; 3-Oxo-5,6-dehydrosuberyl-CoA; 5-Carboxy-2-pentenoyl-CoA; Acetyl-CoA; Coenzyme A; Water

Gene Ontology
Function: catalytic activity
Process: metabolic process

References
PMID 9097039, PMID 9278503, PMID 10766858, PMID 9748275, PMID 16738553

Protein: Probable enoyl-CoA hydratase paaG (paaG, b1394, UniProt P77467)